A KEGG ortholog group

Pathways
Complement and coagulation cascades (map04610)
Pancreatic secretion (map04972)
Protein digestion and absorption (map04974)

Functional classification
KEGG Orthology (KO) > Brite Hierarchies > Protein families: metabolism > Peptidases and inhibitors
Enzymes > 3. Hydrolases > 3.4  Acting on peptide bonds (peptidases) > 3.4.17  Metallocarboxypeptidases > 3.4.17.20  carboxypeptidase U
Peptidases and inhibitors > Metallo peptidases > Family M14: carboxypeptidase A family

The ortholog described above: carboxypeptidase B2
KEGG ortholog K01300
Symbol: CPB2
EC: 3.4.17.20

Genes in model organisms
Homo sapiens (human): CPB2
Mus musculus (house mouse): Cpb2
Rattus norvegicus (rat): Cpb2
Danio rerio (zebrafish): cpb2

Cross-references
GO: 0004181

References
Carrieri C et al. The role of thrombin activatable fibrinolysis inhibitor and factor XI in platelet-mediated fibrinolysis resistance: a thromboelastographic study in whole blood. J Thromb Haemost 9:154-62 (2011) doi:10.1111/j.1538-7836.2010.04120.x
